Curated chemical-gene interactions, Comparative Toxicogenomics Database
Organism: Gallus gallus

The compound results in decreased expression of protein:
- CHAC1, DDIT3, EIF2AK3, GPX4, MTHFD2, SLC7A11 (PMID 38325558)

The compound results in increased expression of protein:
- BTRC, LDHA, PTGS2 (PMID 38325558)

The compound results in increased expression of mRNA:
- BTRC (PMID 38325558)

The compound results in decreased expression of:
- MIR15B (PMID 38325558)

Interactions in context:
- ATF4 protein inhibits the reaction [the compound results in decreased expression of CHAC1 protein] (PMID 38325558)
- ATF4 protein inhibits the reaction [the compound results in decreased expression of GPX4 protein] (PMID 38325558)
- ATF4 protein inhibits the reaction [the compound results in decreased expression of MTHFD2 protein] (PMID 38325558)
- ATF4 protein inhibits the reaction [the compound results in decreased expression of SLC7A11 protein] (PMID 38325558)
- ATF4 protein inhibits the reaction [the compound results in increased expression of LDHA protein] (PMID 38325558)
- ATF4 protein inhibits the reaction [the compound results in increased expression of PTGS2 protein] (PMID 38325558)
- benzyloxycarbonylleucyl-leucyl-leucine aldehyde inhibits the reaction [the compound results in decreased expression of ATF4 protein] (PMID 38325558)
- benzyloxycarbonylleucyl-leucyl-leucine aldehyde promotes the reaction [the compound results in increased ubiquitination of ATF4 protein] (PMID 38325558)
- BTRC protein promotes the reaction [the compound results in increased degradation of ATF4 protein] (PMID 38325558)
- the compound promotes the reaction [ATF4 protein binds to BTRC protein] (PMID 38325558)
- the compound results in decreased expression of and results in decreased stability of ATF4 protein (PMID 38325558)
- the compound results in increased ubiquitination of and results in decreased stability of and results in decreased expression of ATF4 protein (PMID 38325558)
- MIR15B inhibits the reaction [the compound results in decreased expression of ATF4 protein] (PMID 38325558)
- MIR15B inhibits the reaction [the compound results in increased expression of BTRC protein] (PMID 38325558)
- MIR15B inhibits the reaction [the compound results in decreased expression of SLC7A11 protein] (PMID 38325558)
- MIR15B inhibits the reaction [the compound results in increased expression of PTGS2 protein] (PMID 38325558)

Effects on cell and tissue processes:
- ATF4 protein inhibits the reaction [the compound results in increased positive regulation of ferroptosis], in Embryo, Nonmammalian, Kidney, Cells, Cultured (PMID 38325558)
- the compound results in increased positive regulation of ferroptosis, in Embryo, Nonmammalian, Kidney, Cells, Cultured (PMID 38325558)
- ATF4 protein inhibits the reaction [the compound results in increased positive regulation of lipid catabolic process], in Embryo, Nonmammalian, Kidney, Cells, Cultured (PMID 38325558)
- the compound results in increased positive regulation of lipid catabolic process, in Embryo, Nonmammalian, Kidney, Cells, Cultured (PMID 38325558)
- MIR15B inhibits the reaction [the compound results in increased positive regulation of lipid catabolic process], in Embryo, Nonmammalian, Kidney, Cells, Cultured (PMID 38325558)
- ATF4 protein inhibits the reaction [the compound results in increased positive regulation of reactive oxygen species biosynthetic process], in Embryo, Nonmammalian, Kidney, Cells, Cultured (PMID 38325558)
- the compound results in increased positive regulation of reactive oxygen species biosynthetic process, in Embryo, Nonmammalian, Kidney, Cells, Cultured (PMID 38325558)
- MIR15B inhibits the reaction [the compound results in increased positive regulation of reactive oxygen species biosynthetic process], in Embryo, Nonmammalian, Kidney, Cells, Cultured (PMID 38325558)

Compound: Mercuric Chloride (MeSH D008627)
